SynGO synapse annotation of Aak1
Organism: Rattus norvegicus
Type: Gene Ontology causal activity model
Rationale: The authors generate an antibody against AAK1 and use it to immunolocalize the protein in rat hippocampal neurons in culture. In figure 5 they demonstrate that the endogenous protein co-localizes with internalized dextran, AP2 and dynamin 1, know components of the pre-synaptic endocytic machinery. These studies were performed in 2002, prior to routine use of siRNA. Thus the specificity of the antibody can not be strongl confirmed. However, it does recognize a single band by blot in rat brain lysates (fig. 4). Moreover, it is well established biochemically that the protein is a component of the endocytic machinery. 14/2/2018 Pim - The authors state: " Indeed, AAK1 colocalized with a variety of components of the endocytic machinery, including clathrin (unpublished data), AP2 (Fig. 5 F), and dynamin 1 (Fig. 5 I), all proteins known to be highly enriched at presynaptic terminals." Annotation to term 'presynapse (GO:0098793)' hinges on this notion because no other indicator of pre- and/or postsynaptic localization are included.. Experimental description: In the legend to figure 5, "Immunolocalization of AAK1 in rat hippocampal neurons".
Gene products: Aak1

Annotated activities:
1. activity of Aak1 [PMID 11877461]
   occurs in: presynapse (part of hippocampal formation) [PMID 11877461]